EC 4.2.1.84: nitrile hydratase (BRENDA) (part 2 of 13)
Reaction: an aliphatic amide = A nitrile + H2O

Protein (continued):
- Q5XPL4 (beta-subunit; expression in Escherichia coli); Comamonas testosteroni, Comamonas testosteroni 5-MGAM-4D [Petrillo 2005]
- Q5XPL4, Q5XPL5 (Q5XPL4: beta subunit; Q5XPL5: alpha subunit); Comamonas testosteroni, Comamonas testosteroni 5-MGAM-4D [Cui 2014]
- Q7SID2; Pseudonocardia thermophila, Pseudonocardia thermophila JCM 3095 [Yu 2008]
- Q7SID2 (alpha-subunit); Pseudonocardia thermophila, Pseudonocardia thermophila JCM 3095 [Zhang 2013]
- Q7SID2 (cobalt-containing subunit alpha; strain JCM3095); Pseudonocardia thermophila, Pseudonocardia thermophila JCM 3095 [Liu 2008]
- Q7SID2, Q7SID3 (Q7SID2 i.e. subunit alpha, Q7SID3 i.e. subunit beta); Pseudonocardia thermophila, Pseudonocardia thermophila JCM 3095 [Ma 2022]
- Q7SID2, Q7SID3 (Q7SID2: alpha-subunit; Q7SID3: beta-subunit); Pseudonocardia thermophila, Pseudonocardia thermophila JCM 3095, Bacillus sp. (in: Bacteria), Bacillus sp. (in: Bacteria) SC-105-1 [Miyanaga 2004, Miyanaga 2001, Cui 2014, Martinez 2014, Chen 2012]
- Q7SID3, Q7SID2 (Q7SID3: beta subunit, Q7SID2: alpha subunit); Pseudonocardia thermophila [Sun 2016a]
- Q8GJG6, Q8GJG7 (Q8GJG6: alpha-subunit; Q8GJG7: beta-subunit); Nocardia sp., Nocardia sp. YS-2002 [Yu 2006]
- toyJ (B6CWJ3), toyK (B6CWJ4), toyL (B6CWJ5) (toyJ (B6CWJ3): gene toyJ; genes toyJ, toyK, and toyL encoding the three subunits of the enzyme; toyK (B6CWJ4): gene toyK; genes toyJ, toyK, and toyL encoding the three subunits of the enzyme; toyL (B6CWJ5): gene toyL; genes toyJ, toyK, and toyL encoding the three subunits of the enzyme); Streptomyces rimosus [Nelp 2014]
- V5RFK1, V5RE14; Sinorhizobium meliloti, Sinorhizobium meliloti CGMCC 7333 [Sun 2016b]

Reaction and mechanism:
- an aliphatic amide = a nitrile + H2O (N-771 and N-774 strains can be inactivated in the dark and reactivated by light); Rhodococcus sp. [Nagamune 1991]
- an aliphatic amide = a nitrile + H2O (detailed reaction mechanism using large quantum-mechanical active site models, overview. The attack of Cys114-SO- on the coordinated nitrile forms a cyclic intermediate. Cys109-S-S-Cys114 disulfide formation promotes cleavage of the latter to give the amide. Active-site regeneration occurs through attack of water on the disulfide, putative cyclic intermediate structure, overview); Rhodococcus erythropolis [Hopmann 2014]
- an aliphatic amide = a nitrile + H2O (first- and second-shell reaction mechanism, a tyrosine residue acts as catalytic base, modelling, detailed overview); Rhodococcus erythropolis [Hopmann 2008]
- an aliphatic amide = a nitrile + H2O (mechanism of action for the hydration of nitriles by NHase, overview. The cysteine-sulfenic acid ligand acts as the catalytic nucleophile. The first step in catalysis involves the direct ligation of the nitrile to the active site lowspin, trivalent metal ion. One proton transfer occurs between the alphaCys113-OH ligand and the nitrile N-atom, while the second transfer occurs between the water molecule that reforms alphaCys113-OH and the newly forming imidate N-atom); Pseudonocardia thermophila [Martinez 2014]
- an aliphatic amide = a nitrile + H2O (modeling of the catalytic mechanism of nitrile hydratase by semi-empirical quantum mechanical calculation using the enzyme crystal structure, PDB code 1IRE, overview. Active site activation is the first step of NHase catalysis, in which the Co2+ coordinated to a water molecule forms a Co-OH complex mediated by the oxidized alpha-CEA113. Then the oxygen atom in the Co-OH attacks the C atom in the -CN triple bond of acrylonitrile, forming a precursor of acrylamide, proton rearrangement happens transforming the precursor into the final product of acrylamide, under the assistance of the hydrogen atom in the -OH group of alpha-Ser112); Pseudonocardia thermophila [Yu 2008]
- an aliphatic amide = a nitrile + H2O (monitoring of binding of substrates and their analogues to the active pocket via the NO bands); Rhodococcus sp. [Suzuki 2004]
- an aliphatic amide = a nitrile + H2O (possible role of water and active center residues in reaction mechanism is shown); Pseudonocardia thermophila [Peplowski 2007]
- an aliphatic amide = a nitrile + H2O (reaction mechanism, first-shell mechanism of CoIII-NHase involving Tyr68 as catalytic base, deprotonated Tyr68 is proposed to abstract a proton from the nucleophilic water molecule, thus activating it for attack on the metal-bound substrate, modelling, detailed overview); Pseudonocardia thermophila [Hopmann 2008]
- an aliphatic amide = a nitrile + H2O (reaction mechanism, overview); Pseudonocardia thermophila [Yano 2008]
- an aliphatic amide = a nitrile + H2O (role of residues in the active site and enzymatic reaction mechanism. Cys146 acts as the nucleophile, Glu42 as the general base, Lys113/Glu42 as the general acid, WatA as the hydrolytic water and Nf_Lys113 and N_Phe147 form the oxyanion hole, hydrogen bonding network in the active site of Nit structure, overview); Pyrococcus abyssi [Raczynska 2011]
- an aliphatic amide = a nitrile + H2O (substrate binding occurs via breathing and flip-flop mechanisms); Pseudonocardia thermophila [Tastan Bishop 2006]
- an aliphatic amide = a nitrile + H2O (the activity of the enzyme in intact cells increases on light irradiation and gradually decreases in the dark. For purified enzyme no differences are detected when kept in dark or light-irradiated); Rhodococcus sp. [Endo 1989]
- an aliphatic amide = a nitrile + H2O (the iron-type enzyme is photoreactive, it loses the catalytic activity through aerobic incubation in the dark and recovers it by light irradiation); Rhodococcus sp. [Murakami 2000]
- an aliphatic amide = a nitrile + H2O (thermal-stable mechanism of thermophilic nitrile hydratases, molecular dynamic simulation, overview); Bacillus sp. (in: Bacteria), Pseudonocardia thermophila [Liu 2008]
- an aliphatic amide = a nitrile + H2O (water dynamics and catalytic mechanism, a water molecule bound to the metal ion directly attacks the nitrile carbon, overview. Dynamics of the active site channel, NO diffusion paths, and water molecules positions are key components in the functioning of this important industrial enzyme); Rhodococcus sp. [Kubiak 2008]

Natural substrates and products:
- NHase is a non-heme iron enzyme catalyzing the hydration of various nitriles to the corresponding amides; Rhodococcus sp., Rhodococcus sp. N771 [Taniguchi 2008]
- NhhG forms a complex with the alpha-subunit of H-NHase. NhhAG is very similar to the mediator of L-NHase, NhlAE, which is a heterotrimer complex consisting of the cobalt-containing alpha-subunit of L-NHase and NhlE; Rhodococcus rhodochrous, Rhodococcus rhodochrous J1 [Zhou 2010]
- methacrylamide-induced enzyme activity, no activity in absence of methacrylamide, no or reduced activity in NhpR transcriptional regulator defective mutants; Pseudomonas chlororaphis, Pseudomonas chlororaphis B23 [Sakashita 2008]
- molecular modeling study of enzyme-substrate binding modes in the bi-enzyme pathway for degradation of nitrile to acid, specific residues within the enzyme's binding pockets form diverse contacts with the substrate, molecular docking, overview. Top substrate having favorable interactions with nitrile hydratase is benzonitrile; Rhodococcus erythropolis, Rhodococcus erythropolis AJ270 [Zhang 2013]
- molecular modeling study of enzyme-substrate binding modes in the bi-enzyme pathway for degradation of nitrile to acid, specific residues within the enzyme's binding pockets formed diverse contacts with the substrate, molecular docking, overview. Top substrate having favorable interactions with nitrile hydratase is 3-cyanopyridine; Pseudonocardia thermophila, Pseudonocardia thermophila JCM 3095 [Zhang 2013]
- substrate specificity of strain 38.1.2, no activity with 4-tolunitrile, overview; Klebsiella oxytoca, Klebsiella oxytoca 38.1.2 [Vejvoda 2011]
- substrate specificity of strain 77.1, no activity with 4-tolunitrile and 3-chlorobenzonitrile, overview; Raoultella terrigena, Raoultella terrigena 77.1 [Vejvoda 2011]
- the nitrile hydratase can hydrate aliphatic, aromatic and heterocyclic nitriles under very mild conditions, in mixtures of pH 7 buffer and a range of organic solvents, often with excellent chemoselectivity. Major determinant of hydration occurring is the degree of steric hindrance around the nitrile moiety and/or size of the substrates; Rhodopseudomonas palustris, Rhodopseudomonas palustris CGA009 [Black 2010]
- the thermoactive nitrilase from Pyrococcus abyssi hydrolyses small aliphatic nitriles like fumaro- and malononitril, docking calculations for fumaro- and malononitriles, modelling, overview; Pyrococcus abyssi [Raczynska 2011]
- (R)-mandelonitrile + H2O -> (R)-mandelamide (wild-type enzyme catalyzes the conversion of rac-mandelonitrile to (S)-mandelamide with an enantiomeric excess of 52.6%); Rhodococcus rhodochrous, Rhodococcus rhodochrous J1 [Cheng 2018a]
- (S)-mandelonitrile + H2O -> (S)-mandelamide (wild-type enzyme catalyzes the conversion of rac-mandelonitrile to (S)-mandelamide with an enantiomeric excess of 52.6%); Rhodococcus rhodochrous, Rhodococcus rhodochrous J1 [Cheng 2018a]
- 2,2-dimethylcyclopropanecarbonitrile + H2O -> 2,2-dimethylcyclopropanecarboxamide; Rhodococcus qingshengii, Rhodococcus qingshengii ZA0707 [Lin 2011]
- 2-amino-2,3-dimethylbutyronitrile + H2O -> 2-amino-2,3-dimethylbutyramide; Rhodococcus qingshengii, Alcaligenes faecalis, Bacillus subtilis, Serratia marcescens, Rhodococcus sp., Rhodococcus ruber, Rhodococcus boritolerans, Alcaligenes faecalis CCTCC M 208168, Rhodococcus boritolerans CCTCC M 208108, Bacillus subtilis CCTCC M 206038, Rhodococcus ruber CCTCC M 206040, Serratia marcescens CCTCC M 208231, Rhodococcus sp. N595 [Lin 2011, Lin 2012]
- 2-methyl-3-butenenitrile + H2O -> ?; Raoultella terrigena, Klebsiella oxytoca [Vejvoda 2011]
- 3-chlorobenzonitrile + H2O -> 3-chlorobenzamide; Klebsiella oxytoca [Vejvoda 2011]
- 3-cyanopyridine + H2O -> nicotinamide; Rhodococcus erythropolis, Rhodococcus erythropolis MTCC 1526 [Kamble 2010]
- 3-cyanopyridine + H2O -> nicotinamide (NHase-AMase cascade system exploited in a continuous reactor configuration, including nitrile hydratase and amidase, EC 3.5.1.4, activity. Bioconversion to intermediate nicotinamide and further to nicotinic acid); Microbacterium imperiale, Microbacterium imperiale CBS 498-74 [Cantarella 2010, Cantarella 2011]
- 3-cyanopyridine + H2O -> nicotinamide (a step in the biosynthesis of nicotinamide, one of the important forms of vitamin B3); Rhodococcus erythropolis, Rhodococcus erythropolis MTCC 1526 [Kamble 2008]
- 3-hydroxybenzonitrile + H2O -> 3-hydroxybenzamide; Raoultella terrigena, Klebsiella oxytoca [Vejvoda 2011]
- 3-tolunitrile + H2O -> ?; Raoultella terrigena, Klebsiella oxytoca [Vejvoda 2011]
- 4-aminobenzonitrile + H2O -> 4-aminobenzamide; Raoultella terrigena, Klebsiella oxytoca [Vejvoda 2011]
- 4-chlorobenzonitrile + H2O -> 4-chlorobenzamide; Raoultella terrigena, Klebsiella oxytoca [Vejvoda 2011]
- acetonitrile + H2O -> acetamide; Rhodococcus qingshengii, Rhodococcus qingshengii ZA0707 [Lin 2011]
- acrylonitrile + H2O -> acrylamide; Rhodococcus sp., Pseudonocardia thermophila, Pseudonocardia thermophila JCM 3095, Mesorhizobium sp., Rhodococcus ruber, Rhodococcus ruber TH, Rhodococcus qingshengii, Rhodococcus qingshengii ZA0707 [Kubiak 2008, Peplowski 2008, Feng 2008, Ma 2010, Lin 2011]
- an aliphatic amide -> a nitrile + H2O; Rhodococcus erythropolis, Pseudonocardia thermophila, Rhodococcus erythropolis N-771, Pseudonocardia thermophila JCM 3095 [Hopmann 2008]
- benzonitrile + H2O -> benzamide (performed by a cascade bienzymatic reaction involving nitrile hydration and acyl transfer of the intermediate benzamide onto hydroxylamine. The first step is catalyzed by a cell-free extract from recombinant Escherichia coli strain expressing nitrile hydratase from Klebsiella oxytoca strain 38.1.2, the second step is cell-free extract from Rhodococcus erythropolis A4 amidase, EC 3.5.1.4); Klebsiella oxytoca, Klebsiella oxytoca 38.1.2 [Vejvoda 2011]
- benzonitrile + H2O -> benzamide (performed by a cascade bienzymatic reaction involving nitrile hydration and acyl transfer of the intermediate benzamide onto hydroxylamine. The first step is catalyzed by a cell-free extract from recombinant Escherichia coli strain expressing nitrile hydratase from Raoultella terrigena srain 77.1, the second step is a cell-free extract from Rhodococcus erythropolis A4 amidase, EC 3.5.1.4); Raoultella terrigena, Raoultella terrigena 77.1 [Vejvoda 2011]
- benzonitrile + H2O -> benzoic acid amide; Mesorhizobium sp. [Feng 2008]
- benzonitrile + hydroxylamine + H2O -> benzohydroxamic acid + NH3 (performed by a cascade bienzymatic reaction involving nitrile hydration and acyl transfer of the intermediate benzamide onto hydroxylamine. The first step is catalyzed by a cell-free extract from Rhodococcus erythropolis A4 containing nitrile hydratase, the second step is a cell-free extract from Rhodococcus erythropolis A4 amidase, EC 3.5.1.4); Rhodococcus erythropolis, Rhodococcus erythropolis A4 [Vejvoda 2011]
- butyronitrile + H2O -> butyramide; Rhodococcus qingshengii, Rhodococcus qingshengii ZA0707, Raoultella terrigena, Klebsiella oxytoca, Klebsiella oxytoca 38.1.2, Raoultella terrigena 77.1 [Lin 2011, Vejvoda 2011]
- indole-3-acetonitrile + H2O -> (indol-3-yl)acetamide; Sinorhizobium meliloti, Agrobacterium tumefaciens, Rhizobium leguminosarum, Mesorhizobium loti, Mesorhizobium loti 02-10055, Mesorhizobium loti 02-10056, Agrobacterium tumefaciens IAM B-261, Rhizobium leguminosarum 02-03119, Mesorhizobium loti 02-10101, Sinorhizobium meliloti 03-03046, Rhizobium leguminosarum 02-10230, Rhizobium leguminosarum 02-10041 [Kobayashi 1995]
- indole-3-acetonitrile + H2O -> (indole-3-yl)acetamide; Agrobacterium tumefaciens [Yamada 1996]
- indole-3-nitrile + H2O -> indole-3-acetamide (product: the nitrile hydratase produces only indole-3-acetamide, no indole-3-acetic acid); Pseudomonas sp. [Duca 2014]
- isobutyronitrile + H2O -> isobutyramide; Rhodococcus qingshengii [Lin 2011]
- isobutyronitrile + H2O -> isobutyric acid amide; Mesorhizobium sp., Mesorhizobium sp. BNC1 [Feng 2008]
- phenylacetonitrile + 2 H2O -> phenylacetic acid + NH3; Agrobacterium tumefaciens [Yamada 1996]
- propionitrile + H2O -> propionamide; Rhodococcus qingshengii, Rhodococcus qingshengii ZA0707, Raoultella terrigena, Klebsiella oxytoca, Klebsiella oxytoca 38.1.2, Raoultella terrigena 77.1 [Lin 2011, Vejvoda 2011]
- propionitrile + H2O -> propionic acid amide; Mesorhizobium sp., Mesorhizobium sp. BNC1 [Feng 2008]
- toyocamycin + H2O -> toyocamycin acid amide; Streptomyces rimosus [Nelp 2014]
- valeronitrile + H2O -> valeramide; Raoultella terrigena, Klebsiella oxytoca [Vejvoda 2011]

Substrates and products:
- (indol-3-yl)acetamide is no substrate, no formation of iodoacetic acid; Agrobacterium tumefaciens, Agrobacterium tumefaciens IAM B-261 [Kobayashi 1995]
- H-NHase acts preferentially on aliphatic nitriles, while L-NHase has a higher affinity for aromatic nitriles; Rhodococcus rhodochrous, Rhodococcus rhodochrous J1 [Yamada 1996]
- NHase hydrates a nitrile to provide the corresponding amide product via an addition reaction of one water molecule, active site structure involving amidate nitrogen donors from the peptide backbone, overview; Pseudonocardia thermophila, Pseudonocardia thermophila JCM 3095 [Yano 2008]
- S enantiomer conversion is 14 times greater than the rate of R enantiomer conversion; Pseudomonas putida, Pseudomonas putida 5B [Wu 1997]
- aliphatic nitriles with more than 5 carbons and aromatic nitriles cannot act as substrate; Arthrobacter sp., Arthrobacter sp. J-1 [Asano 1982]
- an unusual preference for branched and cyclic aliphatic nitriles is noted; Bacillus sp. (in: Bacteria) [Pereira 1998]
- analysis of enzyme enantioselectivity against a broad range of nitrile substrates, overview. At least one bulky group in close proximity to the alpha-position of the chiral nitriles seems to be necessary for enantioselectivity of NHases. Nitrile groups attached to a quaternary carbon atom are only reluctantly accepted and show no selectivity; Rhodopseudomonas palustris, Rhodopseudomonas palustris HaA2, Rhodopseudomonas palustris CGA009 [van Pelt 2011]
- analysis of enzyme enantioselectivity against a broad range of nitrile substrates, overview. The enzyme is aselective with a range of different 2-phenylacetonitriles. At least one bulky group in close proximity to the alpha-position of the chiral nitriles seems to be necessary for enantioselectivity of NHases. Nitrile groups attached to a quaternary carbon atom are only reluctantly accepted and show no selectivity; Rhodococcus erythropolis, Rhodococcus erythropolis AJ270 [van Pelt 2011]
- aromatic nitriles are barely hydrated by the enzyme; Pseudomonas chlororaphis, Pseudomonas chlororaphis B23 [Nagasawa 1987b]
- besides aromatic and heterocyclic nitriles, aliphatic ones are hydrated preferentially; Rhodococcus equi, Rhodococcus equi TG328-2 [Rzeznicka 2010]
- computational molecular dynamics modelling of ligand docking and substrate transport and binding, overview; Pseudonocardia thermophila, Pseudonocardia thermophila JCM 3095 [Peplowski 2008]
- formamide, acetamide, acrylamide, propionamide, n-butyramide, isobutyramide, n-valeramide, succinamide, benzamide, phenylacetamide and lactamide are no substrates; Pseudomonas chlororaphis, Pseudomonas chlororaphis B23 [Nagasawa 1987b]
- highest rate of reaction with short chain aliphatic nitriles; Corynebacterium nitrilophilus [Amarant 1989]
- hydrogen bonds between betaArg56 and alphaCys114 sulfenic acid are important to maintain the enzymatic activity, molecular dynamics simulations determining the differences in the dynamics of lightactive and dark-inactive forms of NHase, overview; Rhodococcus sp. [Kubiak 2008]
- no activity with (R,S)-2-(4-isobutylphenyl)propionitrile and (R,S)-3-(1-cyanoethyl)benzoic acid; Rhodococcus equi, Rhodococcus equi TG328-2 [Rzeznicka 2010]
- no activity with 2,6-dichlorobenzamide and dichlobenil acid; Rhodococcus rhodochrous, Rhodococcus rhodochrous PA-34 [Vesela 2012]
- no activity with aeroplysinin-1 derivatives (1S,2R)-3,5-dibromo-1-(cyanomethyl)-4-methoxycyclohexa-3,5-diene-1,2-diyl diacetate, (2-hydroxy-4-methoxyphenyl)acetonitrile, and (3,5-dibromo-2-hydroxy-4-methoxyphenyl)acetonitrile; Aplysina cavernicola [Lipowicz 2013]
- no activity with chloroxynil amide; Rhodococcus erythropolis, Rhodococcus erythropolis A4 [Vesela 2012]
- no detectably transformation with 2-methyl-2-butenenitrile, benzonitrile and phenylacetonitrile; Rhodococcus sp., Rhodococcus sp. RHA1 [Okamoto 2007]
- recombinant NHaseK can hydrolyze a wide range of aliphatic, aromatic, and heterocyclic nitriles, and converts racemic nitriles to the corresponding S-amides, with E values ranging from 9 to 17; Klebsiella oxytoca, Klebsiella oxytoca DSM 4798 [Guo 2015]
- roles of second- and third-shell residues of the active site structure in catalysis, overview. Three of the predicted second-shell residues, alpha-Asp164, beta-Glu56, and beta-His147, and one predicted third-shell residue, beta-His71, have significant effects on the catalytic efficiency of the enzyme, while one of the predicted residues, alpha-Glu168, and the three residues not predicted, alpha-Arg170, alpha-Tyr171, and beta-Tyr215, do not have any significant effects on the catalytic efficiency of the enzyme; Pseudomonas putida, Pseudomonas putida NRRL-18668 [Brodkin 2011]
- specificity overview; Rhodococcus rhodochrous, Rhodococcus rhodochrous J1, Pseudomonas chlororaphis, Pseudomonas chlororaphis B23 [Nagasawa 1991, Nagasawa 1987b]
- structural and mechanistic insights from electron paramagnetic resonance and density functional theory studies; Rhodococcus equi, Rhodococcus equi TG328-2 [Stein 2017]
- substrate binding preferences and pK(a) determinations of a nitrile hydratase model complex, catalytic mechanism, overview; Homo sapiens [O'Toole 2009]
- substrate specificity of trimeric enzyme compared to the isolated alpha-subunit, overview. Activity of the alpha-subunit of a nitrile hydratase distinguishes among possible mechanisms of nitrile hydration by adding significant weight to those that rely solely on residues derived from the alpha-subunit. No activity with thiocyanate; Streptomyces rimosus [Nelp 2014]
- substrate specificity, overview; Pseudonocardia thermophila, Rhodococcus erythropolis, Pseudonocardia thermophila JCM 3095, Rhodococcus erythropolis AJ270 [Zhang 2013]
- the Fe-type NHase exhibits broad substrate specificity; Pseudomonas putida [Pei 2014]
- the NHase active site of the strain F28 might consist of cysteine and serine; Mesorhizobium sp., Mesorhizobium sp. BNC1 [Feng 2008]
- the enzyme acts on low-molecular aliphatic nitriles with 2-5 carbons but not on aliphatic nitriles with more than 6 carbons; Arthrobacter sp. [Yamada 1996]
- wide substrate spectrum; Brevibacterium sp., Brevibacterium sp. R312 [Moreau 1993]
- (1R,3R)-2,2-dibromo-3-phenylcyclopropanecarbonitrile + H2O <=> (1R,3R)-2,2-dibromo-3-phenylcyclopropanecarbamide (substrate conversion: 11.6%, enantiomeric excess: 83.8, 88.9 (methanol), 81.0 (n-hexane)); Rhodococcus sp., Rhodococcus sp. AJ270 [Song 2007b]
- (1R,3R)-3-phenylcyclopropanecarbonitrile + H2O <=> (1R,3R)-3-phenylcyclopropanecarbamide (substrate conversion: 49.1%, enantiomeric excess: 22.7, 31.1 (methanol), 21.6 (n-hexane)); Rhodococcus sp., Rhodococcus sp. AJ270 [Song 2007b]
- (1R,3S)-3-phenylcyclopropanecarbonitrile + H2O <=> (1R,3S)-3-phenylcyclopropanecarbamide (substrate conversion: 25.8%, enantiomeric excess: 95.4, 95.4 (methanol), 95.5 (n-hexane)); Rhodococcus sp., Rhodococcus sp. AJ270 [Song 2007b]
- (1S,3S)-2,2-dimethyl-3-phenylcyclopropanecarbonitrile + H2O <=> (1S,3S)-2,2-dimethyl-3-phenylcyclopropanecarbamide (substrate conversion: 40.3%, enantiomeric excess: 84.7); Rhodococcus sp. [Song 2007b]
- (1S,3S)-2,2-dimethyl-3-phenylcyclopropanecarbonitrile + H2O <=> (1S,3S)-2,2-dimethyl-3-phenylcyclopropanecarbamide (substrate conversion: 7.9%, enantiomeric excess: 3.2, 5.9 (methanol), 0.7 (n-hexane)); Rhodococcus sp. [Song 2007b]
- (25R)-3beta-hydroxycholest-5-en-27-oate -> ?; Comamonas testosteroni [Sari 2007]
- (2R)-2-hydroxy-3-methylbutanenitrile + H2O -> (2R)-2-hydroxy-3-methylbutanamide; Nitriliruptor alkaliphilus [Van Pelt 2009]
- (2R)-2-hydroxybut-3-enenitrile + H2O -> (2R)-2-hydroxybut-3-enamide; Nitriliruptor alkaliphilus [Van Pelt 2009]
- (2R)-2-hydroxybutanenitrile + H2O -> (2R)-2-hydroxybutanamide; Nitriliruptor alkaliphilus [Van Pelt 2009]
- (2R)-2-hydroxyhexanenitrile + H2O -> (2R)-2-hydroxyhexanamide; Nitriliruptor alkaliphilus [Van Pelt 2009]
- (2R)-2-hydroxypentanenitrile + H2O -> (2R)-2-hydroxypentanamide; Nitriliruptor alkaliphilus [Van Pelt 2009]
- (R)-2-chloromandelonitrile + H2O -> (R)-2-chloromandelamide (at 100% the rate of 2-hydroxy-4-phenylbutyronitrile); Rhodococcus erythropolis [Reisinger 2004]
- (R,S)-2-(4-nitrophenyl)-propionitrile + H2O -> ? (39% conversion); Rhodococcus equi [Rzeznicka 2010]
- (R,S)-2-bromopropionitrile + H2O -> ? (47% conversion); Rhodococcus equi [Rzeznicka 2010]
- (R,S)-2-chloropropionitrile + H2O -> ? (48% conversion); Rhodococcus equi [Rzeznicka 2010]

References:
[Asano 1982] Asano, Y.; Fujishiro, K.; Tani, Y.; Yamada, H. Aliphatic nitrile hydratase from Arthrobacter sp. J-1. Purification and characterization (1982), Agric. Biol. Chem., 46, 1165-1174.
[Amarant 1989] Amarant, T.; Vered, Y.; Bohak, Z. Substrates and inhibitors of the nitrile hydratase and amidase of Corynebacterium nitrilophilus (1989), Biotechnol. Appl. Biochem., 11, 49-59.
[Nagamune 1991] Nagamune, T.; Honda, J.; Cho, W-D.; Kamiya, N.; Teratani, Y.; Hirata, A.; Sasabe, H.; Endo, I. Crystallization of a photosensitive nitrile hydratase from Rhodococcus sp. N-771 (1991), J. Mol. Biol., 220, 221-222.
[Moreau 1993] Moreau, J.L.; Azza, S.; Arnaud, A.; Galzy, P. Purification and characterization of nitrile hydratase of a mutant strain of Brevibacterium sp. (1993), J. Basic Microbiol., 33, 323-329.
[Nagasawa 1991] Nagasawa, T.; Takeuchi, K.; Yamada, H. Characterization of a new cobalt-containing nitrile hydratase purified from urea-induced cells of Rhodococcus rhodochrous J1 (1991), Eur. J. Biochem., 196, 581-589.
[Nagasawa 1987b] Nagasawa, T.; Nanba, H.; Ryuno, K.; Takeuchi, K.; Yamada, H. Nitrile hydratase of Pseudomonas chlororaphis B23. Purification and characterization (1987), Eur. J. Biochem., 162, 691-698.
[Endo 1989] Endo, T.; Watanabe, I. Nitrile hydratase of Rhodococcus sp. N-774. Purification and amino acid sequences (1989), FEBS Lett., 243, 61-64.
[Murakami 2000] Murakami, T.; Nojiri, M.; Nakayama, H.; Odaka, M.; Yohda, M.; Dohmae, N.; Takio, K.; Nagamune, T.; Endo, I. Post-translational modification is essential for catalytic activity of nitrile hydratase (2000), Protein Sci., 9, 1024-1030.
[Yamada 1996] Yamada, H.; Kobayashi, M. Nitrile hydratase and its application to industrial production of acrylamide (1996), Biosci. Biotechnol. Biochem., 60, 1391-1400.
[Wu 1997] Wu, S.; Fallon, R.D.; Payne, M.S. Over-production of stereoselective nitrile hydratase from Pseudomonas putida 5B in Escherichia coli: activity requires a novel downstream protein (1997), Appl. Microbiol. Biotechnol., 48, 704-708.
[Pereira 1998] Pereira, R.A.; Graham, D.; Rainey, F.A.; Cowan, D.A. A novel thermostable nitrile hydratase (1998), Extremophiles, 2, 347-357.
[Miyanaga 2004] Miyanaga, A.; Fushinobu, S.; Ito, K.; Shoun, H.; Wakagi, T. Mutational and structural analysis of cobalt-containing nitrile hydratase on substrate and metal binding (2004), Eur. J. Biochem., 271, 429-438.
[Petrillo 2005] Petrillo, K.L.; Wu, S.; Hann, E.C.; Cooling, F.B.; Ben-Bassat, A.; Gavagan, J.E.; DiCosimo, R.; Payne, M.S. Over-expression in Escherichia coli of a thermally stable and regio-selective nitrile hydratase from Comamonas testosteroni 5-MGAM-4D (2005), Appl. Microbiol. Biotechnol., 67, 664-670.
[Tastan Bishop 2006] Tastan Bishop, A.O.; Sewell, T. A new approach to possible substrate binding mechanisms for nitrile hydratase (2006), Biochem. Biophys. Res. Commun., 343, 319-325.
[Reisinger 2004] Reisinger, C.; Osprian, I.; Glieder, A.; Schoemaker, H.E.; Griengl, H.; Schwab, H. Enzymatic hydrolysis of cyanohydrins with recombinant nitrile hydratase and amidase from Rhodococcus erythropolis (2004), Biotechnol. Lett., 26, 1675-1680.
[Suzuki 2004] Suzuki, H.; Nojiri, M.; Kamiya, N.; Noguchi, T. Thermal equilibrium of two conformations in photosensitive nitrile hydratase probed by the FTIR band of nitric oxide bound to the non-heme iron center (2004), J. Biochem., 136, 115-121.
[Song 2007b] Song, L.; Wang, M.; Yang, X.; Qian, S. Purification and characterization of the enantioselective nitrile hydratase from Rhodococcus sp. AJ270 (2007), Biotechnol. J., 2, 717-724.
[Sari 2007] Sari, M.A.; Jaouen, M.; Saroja, N.R.; Artaud, I. Influence of cobalt substitution on the activity of iron-type nitrile hydratase: are cobalt type nitrile hydratases regulated by carbon monoxide? (2007), J. Inorg. Biochem., 101, 614-622.
[Yu 2006] Yu, H.; Shi, Y.; Luo, H.; Tian, Z.; Zhu, Y.; Shen, Z. An over expression and high efficient mutation system of a cobalt-containing nitrile hydratase (2006), J. Mol. Catal. B, 43, 80-85.
[Peplowski 2007] Peplowski, L.; Kubiak, K.; Nowak, W. Insights into catalytic activity of industrial enzyme Co-nitrile hydratase. Docking studies of nitriles and amides (2007), J. Mol. Model., 13, 725-730.
[Okamoto 2007] Okamoto, S.; Eltis, L.D. Purification and characterization of a novel nitrile hydratase from Rhodococcus sp. RHA1 (2007), Mol. Microbiol., 65, 828-838.
[Kamble 2008] Kamble, A.; Banerjee, U.C. Optimization of crucial reaction conditions for the production of nicotinamide by nitrile hydratase using response surface methodology (2008), Appl. Biochem. Biotechnol., 151, 143-150.
[Kubiak 2008] Kubiak, K.; Nowak, W. Molecular dynamics simulations of the photoactive protein nitrile hydratase (2008), Biophys. J., 94, 3824-3838.
[Yano 2008] Yano, T.; Ozawa, T.; Masuda, H. Structural and functional model systems for analysis of the active center of nitrile hydratase (2008), Chem. Lett., 37, 672-677.
[Peplowski 2008] Peplowski, L.; Kubiak, K.; Nowak, W. Mechanical aspects of nitrile hydratase enzymatic activity. Steered molecular dynamics simulations of Pseudonocardia thermophila JCM 3095 (2008), Chem. Phys. Lett., 467, 144-149.
[Hopmann 2008] Hopmann, K.H.; Himo, F. On the role of tyrosine as catalytic base in nitrile hydratase (2008), Eur. J. Inorg. Chem., 2008, 3452-3459.
[O'Toole 2009] O'Toole, M.G.; Bennett, B.; Mashuta, M.S.; Grapperhaus, C.A. Substrate binding preferences and pK(a) determinations of a nitrile hydratase model complex: variable solvent coordination to [(bmmp-TASN)Fe]OTf (2009), Inorg. Chem., 48, 2300-2308.
[Sakashita 2008] Sakashita, T.; Hashimoto, Y.; Oinuma, K.; Kobayashi, M. Transcriptional regulation of the nitrile hydratase gene cluster in Pseudomonas chlororaphis B23 (2008), J. Bacteriol., 190, 4210-4217.
[Taniguchi 2008] Taniguchi, K.; Murata, K.; Murakami, Y.; Takahashi, S.; Nakamura, T.; Hashimoto, K.; Koshino, H.; Dohmae, N.; Yohda, M.; Hirose, T.; Maeda, M.; Odaka, M. Novel catalytic activity of nitrile hydratase from Rhodococcus sp. N771 (2008), J. Biosci. Bioeng., 106, 174-179.
[Yu 2008] Yu, H.; Liu, J.; Shen, Z. Modeling catalytic mechanism of nitrile hydratase by semi-empirical quantum mechanical calculation (2008), J. Mol. Graph. Model., 27, 522-528.
[Liu 2008] Liu, J.; Yu, H.; Shen, Z. Insights into thermal stability of thermophilic nitrile hydratases by molecular dynamics simulation (2008), J. Mol. Graph. Model., 27, 529-535.
[Feng 2008] Feng, Y.; Chen, P.; Wen, F.; Hsiao, W.; Lee, C. Nitrile hydratase from Mesorhizobium sp. F28 and its potential for nitrile biotransformation (2008), Process Biochem., 43, 1391-1397.
[Van Pelt 2009] Van Pelt, S.; Van Rantwijk, F.; Sheldon, R. Synthesis of aliphatic (S)-alpha-hydroxycarboxylic amides using a one-pot bienzymatic cascade of immobilised oxynitrilase and nitrile hydratase (2009), Adv. Synth. Catal., 351, 397-404.
[Rzeznicka 2010] Rzeznicka, K.; Schaetzle, S.; Boettcher, D.; Klein, J.; Bornscheuer, U.T. Cloning and functional expression of a nitrile hydratase (NHase) from Rhodococcus equi TG328-2 in Escherichia coli, its purification and biochemical characterisation (2010), Appl. Microbiol. Biotechnol., 85, 1417-1425.
[Ma 2010] Ma, Y.; Yu, H.; Pan, W.; Liu, C.; Zhang, S.; Shen, Z. Identification of nitrile hydratase-producing Rhodococcus ruber TH and characterization of an amiE-negative mutant (2010), Biores. Technol., 101, 285-291.
[Black 2010] Black, G.; Gregson, T.; McPake, C.; Perry, J.; Zhang, M. Biotransformation of nitriles using the solvent-tolerant nitrile hydratase from Rhodopseudomonas palustris CGA009 (2010), Tetrahedron Lett., 51, 1639-1641.
[Zhou 2010] Zhou, Z.; Hashimoto, Y.; Cui, T.; Washizawa, Y.; Mino, H.; Kobayashi, M. Unique biogenesis of high-molecular mass multimeric metalloenzyme nitrile hydratase: intermediates and a proposed mechanism for self-subunit swapping maturation (2010), Biochemistry, 49, 9638-9648.
[Brodkin 2011] Brodkin, H.R.; Novak, W.R.; Milne, A.C.; DAquino, J.A.; Karabacak, N.M.; Goldberg, I.G.; Agar, J.N.; Payne, M.S.; Petsko, G.A.; Ondrechen, M.J.; Ringe, D. Evidence of the participation of remote residues in the catalytic activity of Co-type nitrile hydratase from Pseudomonas putida (2011), Biochemistry, 50, 4923-4935.
[Lin 2011] Lin, Z.; Zheng, R.; Zheng, Y.; Shen, Y. Biosynthesis of 2-amino-2,3-dimethylbutyramide by nitrile hydratase from a newly isolated cyanide-resistant strain of Rhodococcus qingshengii (2011), Biotechnol. Lett., 33, 1809-1813.
[Cantarella 2010] Cantarella, L.; Gallifuoco, A.; Malandra, A.; Martinkova, L.; Pasquarelli, F.; Spera, A.; Cantarella, M. Application of continuous stirred membrane reactor to 3-cyanopyridine bioconversion using the nitrile hydratase-amidase cascade system of Microbacterium imperiale CBS 498-74 (2010), Enzyme Microb. Technol., 47, 64-70.
[Cantarella 2011] Cantarella, L.; Gallifuoco, A.; Malandra, A.; Martinkova, L.; Spera, A.; Cantarella, M. High-yield continuous production of nicotinic acid via nitrile hydratase-amidase cascade reactions using cascade CSMRs (2011), Enzyme Microb. Technol., 48, 345-350.
[Lin 2012] Lin, Z.J.; Zheng, R.C.; Wang, Y.J.; Zheng, Y.G.; Shen, Y.C. Enzymatic production of 2-amino-2,3-dimethylbutyramide by cyanide-resistant nitrile hydratase (2012), J. Ind. Microbiol. Biotechnol., 39, 133-141.
[Vejvoda 2011] Vejvoda, V.; Martinkova, L.; Vesela, A.; Kaplan, O.; Lutz-Wahl, S.; Fischer, L.; Uhnakova, B. Biotransformation of nitriles to hydroxamic acids via a nitrile hydratase-amidase cascade reaction (2011), J. Mol. Catal. B, 71, 51-55.
[Raczynska 2011] Raczynska, J.E.; Vorgias, C.E.; Antranikian, G.; Rypniewski, W. Crystallographic analysis of a thermoactive nitrilase (2011), J. Struct. Biol., 173, 294-302.
[Kamble 2010] Kamble, A.L.; Meena, V.S.; Banerjee, U.C. Effect of agitation and aeration on the production of nitrile hydratase by Rhodococcus erythropolis MTCC 1526 in a stirred tank reactor (2010), Lett. Appl. Microbiol., 51, 413-420.
[Kobayashi 1995] Kobayashi, M.; Suzuki, T.; Fujita, T.; Masuda, M.; Shimizu, S. Occurrence of enzymes involved in biosynthesis of indole-3-acetic acid from indole-3-acetonitrile in plant-associated bacteria, Agrobacterium and Rhizobium (1995), Proc. Natl. Acad. Sci. USA, 92, 714-718.
[Zhang 2013] Zhang, Y.; Zeng, Z.; Zeng, G.; Liu, X.; Chen, M.; Liu, L.; Liu, Z.; Xie, G. Enzyme-substrate binding landscapes in the process of nitrile biodegradation mediated by nitrile hydratase and amidase (2013), Appl. Biochem. Biotechnol., 170, 1614-1623.
[Duca 2014] Duca, D.; Rose, D.R.; Glick, B.R. Characterization of a nitrilase and a nitrile hydratase from Pseudomonas sp. UW4 that converts indole-3-acetonitrile to produce indole-3-acetic acid (2014), Appl. Environ. Microbiol., 80, 4640-4649.
[Miyanaga 2001] Miyanaga, A.; Fushinobu,S.; Ito, K.; Wakagi, T. Crystal structure of cobalt-containing nitrile hydratase (2001), Biochem. Biophys. Res. Commun., 288, 1169-1174.
[Cui 2014] Cui, Y.; Cui, W.; Liu, Z.; Zhou, L.; Kobayashi, M.; Zhou, Z. Improvement of stability of nitrile hydratase via protein fragment swapping (2014), Biochem. Biophys. Res. Commun., 450, 401-408.
[Nelp 2014] Nelp, M.T.; Astashkin, A.V.; Breci, L.A.; McCarty, R.M.; Bandarian, V. The alpha subunit of nitrile hydratase is sufficient for catalytic activity and post-translational modification (2014), Biochemistry, 53, 3990-3994.
[Hopmann 2014] Hopmann, K.H. Full reaction mechanism of nitrile hydratase: a cyclic intermediate and an unexpected disulfide switch (2014), Inorg. Chem., 53, 2760-2762.
[Martinez 2014] Martinez, S.; Wu, R.; Sanishvili, R.; Liu, D.; Holz, R. The active site sulfenic acid ligand in nitrile hydratases can function as a nucleophile (2014), J. Am. Chem. Soc., 136, 1186-1189.
[Chen 2012] Chen, J.; Yu, H.; Liu, C.; Liu, J.; Shen, Z. Improving stability of nitrile hydratase by bridging the salt-bridges in specific thermal-sensitive regions (2012), J. Biotechnol., 164, 354-362.
[Vesela 2012] Vesela, A.B.; Pelantova, H.; Sulc, M.; Mackova, M.; Lovecka, P.; Thimova, M.; Pasquarelli, F.; Picmanova, M.; Patek, M.; Bhalla, T.C.; Martinkova, L. Biotransformation of benzonitrile herbicides via the nitrile hydratase-amidase pathway in Rhodococci (2012), J. Ind. Microbiol. Biotechnol., 39, 1811-1819.
[Pei 2014] Pei, X.; Yang, L.; Xu, G.; Wang, Q.; Wu, J. Discovery of a new Fe-type nitrile hydratase efficiently hydrating aliphatic and aromatic nitriles by genome mining (2014), J. Mol. Catal. B, 99, 26-33.
[Lipowicz 2013] Lipowicz, B.; Hanekop, N.; Schmitt, L.; Proksch, P. An aeroplysinin-1 specific nitrile hydratase isolated from the marine sponge Aplysina cavernicola (2013), Mar. Drugs, 11, 3046-3067.
[van Pelt 2011] van Pelt, S.; Zhang, M.; Otten, L.G.; Holt, J.; Sorokin, D.Y.; van Rantwijk, F.; Black, G.W.; Perry, J.J.; Sheldon, R.A. Probing the enantioselectivity of a diverse group of purified cobalt-centred nitrile hydratases (2011), Org. Biomol. Chem., 9, 3011-3019.
[Sun 2016a] Sun, W.; Zhu, L.; Chen, X.; Wu, L.; Zhou, Z.; Liu, Y. The stability enhancement of nitrile hydratase from Bordetella petrii by swapping the C-terminal domain of beta subunit (2016), Appl. Biochem. Biotechnol., 178, 1481-1487 .
[Stein 2017] Stein, N.; Gumataotao, N.; Hajnas, N.; Wu, R.; Lankathilaka, K.P.W.; Bornscheuer, U.T.; Liu, D.; Fiedler, A.T.; Holz, R.C.; Bennett, B. Multiple states of nitrile hydratase from Rhodococcus equi TG328-2 structural and mechanistic insights from electron paramagnetic resonance and density functional theory studies (2017), Biochemistry, 56, 3068-3077 .
[Cheng 2018a] Cheng, Z.; Peplowski, L.; Cui, W.; Xia, Y.; Liu, Z.; Zhang, J.; Kobayashi, M.; Zhou, Z. Identification of key residues modulating the stereoselectivity of nitrile hydratase toward rac-mandelonitrile by semi-rational engineering (2018), Biotechnol. Bioeng., 115, 524-535 .
[Guo 2015] Guo, F.; Wu, J.; Yang, L.; Xu, G. Overexpression of a nitrile hydratase from Klebsiella oxytoca KCTC 1686 in Escherichia coli and its biochemical characterization (2015), Biotechnol. Bioprocess Eng., 20, 995-1004 .
[Sun 2016b] Sun, S.; Lu, T.; Yang, W.; Guo, J.; Rui, X.; Mao, S.; Zhou, L.; Dai, Y. Characterization of a versatile nitrile hydratase of the neonicotinoid thiacloprid-degrading bacterium Ensifer meliloti CGMCC 7333 (2016), RSC Adv., 6, 15501-15508 .
[Ma 2022] Ma, D.; Cheng, Z.; Peplowski, L.; Han, L.; Xia, Y.; Hou, X.; Guo, J.; Yin, D.; Rao, Y.; Zhou, Z. Insight into the broadened substrate scope of nitrile hydratase by static and dynamic structure analysis (2022), Chem. Sci., 13, 8417-8428.